EC 7.2.2.3: P-type Na+ transporter (BRENDA) (part 1 of 3)
Reaction: ATP + H2O + n Na+[side 1] = ADP + phosphate + n Na+[side 2]
Class: Translocases > Catalysing the translocation of inorganic cations > Linked to the hydrolysis of a nucleoside triphosphate
Synonyms: adenosine 5'-triphosphatase, ATP hydrolase, ATPase, complex V (mitochondrial electron transport), adenosine triphosphatase, sodium pump, Na+,K+-ATPase, sodium-pump ATPase, P-Type Na+ ATPase, EC 3.6.3.9, Na+-ATPase, Ena1p, P-type ATPase, Na+-exporting ATPase, P-type Na+-ATPase, Na+ stimulated P-type ATPase, ENA, TcENA, sodium pump Ena1p, Na+/K+-ATPase, renal Na+-ATPase, ouabain-insensitive Na+-ATPase, vacuolar-type ATPase, Na+-stimulated ATPase, KPA2, NtpK, Ena1, KPA1, sodium ATPase, ATP1A2, Na+-K+-ATPase alpha-2 subunit, sodium pump alpha1 subunit, Na+/K+-ATPase sodium pump, P2-type ATPase, ATP4

Protein:
- Enterococcus hirae, Propionigenium modestum, Acetobacterium woodii, Saccharomyces chevalieri, Saccharomyces norbensis, Saccharomyces pastorianus, Saccharomyces uvarum, Bacillus subtilis, Saccharomyces cerevisiae, Tetraselmis viridis, Ovis aries, Drosophila melanogaster, Homo sapiens, Hydra sp., Mus musculus, Exiguobacterium aurantiacum, Canis lupus familiaris, Sus scrofa, Aphanothece halophytica, Rattus norvegicus, Enterococcus hirae ATCC 9790, Saccharomyces cerevisiae DBY746, Saccharomyces cerevisiae BY4741, Plasmodium falciparum, Plasmodium falciparum Dd2 [Murata 1997, Kluge 1992, Kakinuma 1999, Reidlinger 1994, Dmitriev 1993, Kholodenko 1993, Wieland 1995, Cheng 1997, Catty 1997, Popova 1998, Becker 2004, Stein 2002, Suzuki 2005, Eva 2006, Fujii 2007, Wiangnon 2007, Logg 2008, Gomes 2008, de Souza 2008, Assaife-Lopes 2009, Lara 2010, Cabral 2010, De Souza 2010, Vives 2010, Libano-Soares 2011]
- further papers [Soontharapirakkul 2010, Diniz 2012, Kawano-Kawada 2011, Luzardo 2011, Benito 1997, Marques 2015, Rosling 2018, Omotayo 2014]
- MHOM/BR/75/Josefa strain; Leishmania amazonensis, Leishmania amazonensis MHOM/BR/75/Josefa [de Almeida-Amaral 2008]
- PpENA1 ATPase; Physcomitrium patens [Benito 2003]
- WKY rats and spontaneously hypertensive rats; Rattus norvegicus [Queiroz-Madeira 2010]
- Y-strain; Trypanosoma cruzi, Trypanosoma cruzi Y- [Saraiva 2009]
- expression in Nicotiana tabacum; Saccharomyces cerevisiae [Nakayama 2004]
- frog; Lithobates catesbeianus [Stein 2002]
- strain ATCC 43024; Caloramator fervidus [Höner zu Bentrup 1997]
- strain ATCC 9790; Enterococcus hirae [Kakinuma 1994]
- strain DSM 2382; Ilyobacter tartaricus [Neumann 1998]
- strain DSM 3647; Methanosarcina mazei Gö1 [Becher 1994]
- strain delta H; Methanothermobacter thermautotrophicus [Smigan 1995]
- strains S288C, A364A, D273-10B, E1278b; Saccharomyces cerevisiae [Wieland 1995]
- ACU1 (Q5A9B2) (acu1); Candida albicans [Benito 2004]
- ATNA (B3SI05) (alpha subunit); Cavia porcellus [Rocafull 2011]
- ATP1A1 (P05023); Homo sapiens [Lan 2018]
- Atp1a2 (P06686); Rattus norvegicus [Hu 2018]
- ENA1 (P13587); [Candida] glabrata [Krauke 2011]
- O61136 (+AHw-LDCA1, present as a single copy gene+AHwAfA-); Leishmania donovani [Stiles 2003]
- PyKPA2 (I4DSP4), kpa1 (Q4LB57) (PyKPA2 (I4DSP4): isoform KPA2; kpa1 (Q4LB57): isoform KPA1); Neopyropia yezoensis, Neopyropia yezoensis TU-1 [Uji 2012]
- Q703F6, Q703F7 (Q703F6: acu2; Q703F7: acu1); Pyricularia grisea [Benito 2004]
- Q703G3 (acu1); Millerozyma farinosa [Benito 2004]
- Q86QH8 (+AHw-TCNA1, present as a single copy gene+AHwAfA-); Trypanosoma cruzi [Stiles 2003]
- Q9XZJ9 (TBCA1, present as a single copy gene); Trypanosoma brucei [Stiles 2003]
- TcENA (Q76DT8); Trypanosoma cruzi [Iizumi 2006]
- UMAG_06433 (Q703G5) (UMAG_06433 (Q703G5): acu1; UMAG_06433 (Q703G5): acu2); Ustilago maydis [Benito 2004]

Reaction and mechanism:
- ATP + H2O + n Na+[side 1] = ADP + phosphate + n Na+[side 2] (efflux in the absence of external Na+ follows first order kinetics); Physcomitrium patens [Benito 2003]
- ATP + H2O + n Na+[side 1] = ADP + phosphate + n Na+[side 2] (membrane bound ATPase. It splits the energy-storing adenosine triphosphate, ATP, to yield adenosine diphosphate, ADP, releasing inorganic phosphate, and moves three sodium ions out of the cell in exchange for two potassium ions. The protein is composed of three chains, the larges possessing many hydrophobic sequences presumed to be transmembranal, the smallest, and the third, involved in the pump´s regulation); Drosophila melanogaster, Mus musculus, Homo sapiens, Lithobates catesbeianus, Hydra sp. [Stein 2002]
- ATP + H2O + n Na+[side 1] = ADP + phosphate + n Na+[side 2] (the enzyme function is triggered when the cells are suffering K+ starvation); Ustilago maydis [Benito 2004]

Natural substrates and products:
- ADP + phosphate + Na+/out <=> ATP + H2O + Na+/in; Propionigenium modestum [Dmitriev 1993, Kholodenko 1993]
- ATP + H2O + K+[side 1] -> ADP + phosphate + K+[side 2]; Rattus norvegicus [Hu 2018]
- ATP + H2O + Na+/in -> ADP + phosphate + Na+/out; Trypanosoma cruzi, Sus scrofa, Rattus norvegicus [Iizumi 2006, Assaife-Lopes 2009, Lara 2010, Cabral 2010, De Souza 2010, Queiroz-Madeira 2010, Vives 2010]
- ATP + H2O + Na+/in <=> ADP + phosphate + Na+/out; Enterococcus hirae, Propionigenium modestum, Methanothermobacter thermautotrophicus, Methanothermobacter thermautotrophicus DELTAH, Saccharomyces cerevisiae [Kakinuma 1994, Dmitriev 1993, Kholodenko 1993, Smigan 1995, Catty 1997]
- ATP + H2O + Na+/out -> ADP + phosphate + Na+/in; Aphanothece halophytica [Wiangnon 2007]
- ATP + H2O + Na+[side 1] -> ADP + phosphate + Na+[side 2]; Saccharomyces cerevisiae, Saccharomyces cerevisiae DBY746, Rattus norvegicus, Homo sapiens, Saccharomyces cerevisiae BY4741, Plasmodium falciparum, Plasmodium falciparum Dd2 [Benito 1997, Hu 2018, Lan 2018, Marques 2015, Rosling 2018, Omotayo 2014]
- CTP + H2O -> ?; Enterococcus hirae [Kakinuma 1994]
- GTP + H2O -> ?; Enterococcus hirae [Kakinuma 1994]
- UTP + H2O -> ?; Enterococcus hirae [Kakinuma 1994]

Substrates and products:
- Li+ and NH4+ are not transported by the enzyme; Ustilago maydis [Benito 2004]
- NH4+ is not transported by the enzyme; Ustilago maydis [Benito 2004]
- strict specificity for Na+; Exiguobacterium aurantiacum [Suzuki 2005]
- the enzyme has broad substrate specificity for alkali metal cations and is able to transport both sodium and potassium when expressed in Saccharomyces cerevisiae; [Candida] glabrata [Krauke 2011]
- ADP + phosphate + Na+/out -> ATP + H2O + Na+/in; Exiguobacterium aurantiacum [Suzuki 2005]
- ATP + H2O + K+/in -> ADP + phosphate + K+/out; Ustilago maydis, Millerozyma farinosa [Benito 2004]
- ATP + H2O + K+[side 1] -> ADP + phosphate + K+[side 2]; Saccharomyces cerevisiae, Saccharomyces cerevisiae BY4741, Rattus norvegicus [Marques 2015, Omotayo 2014]
- ATP + H2O + Li+/in -> ADP + phosphate + Li+/out (wild-type enzyme thus recognizes Na+ slightly better than Li+); Enterococcus hirae, Enterococcus hirae ATCC 9790 [Kawano-Kawada 2011]
- ATP + H2O + Li+[side 1] -> ADP + phosphate + Li+[side 2]; Saccharomyces cerevisiae, Saccharomyces cerevisiae DBY746, Homo sapiens, Saccharomyces cerevisiae BY4741 [Benito 1997, Lan 2018, Marques 2015]
- ATP + H2O + Na+/in -> ADP + phosphate + Na+/out; Ustilago maydis, Millerozyma farinosa, Ovis aries, Trypanosoma cruzi, Trypanosoma cruzi Y-, Sus scrofa, Cavia porcellus, [Candida] glabrata [Benito 2004, Becker 2004, Saraiva 2009, de Souza 2008, Libano-Soares 2011, Rocafull 2011, Krauke 2011]
- ATP + H2O + Na+/in -> ADP + phosphate + Na+/out (the purified enzyme catalyzes the hydrolysis of ATP in the presence of Na+ but not K+, Li+ and Ca2+); Aphanothece halophytica [Soontharapirakkul 2010]
- ATP + H2O + Na+/in -> ADP + phosphate + Na+/out (wild-type enzyme thus recognizes Na+ slightly better than Li+); Enterococcus hirae, Enterococcus hirae ATCC 9790 [Kawano-Kawada 2011]
- ATP + H2O + Rb+/in -> ADP + phosphate + Rb+/out (is transported as efficiently as K+); Ustilago maydis [Benito 2004]

Metals and ions:
- K+, Li+, and Ca2+ have no stimulatory effect on enzyme activity; Aphanothece halophytica [Soontharapirakkul 2010]
- not influenced by K+; Cavia porcellus [Rocafull 2011]
- Ba2+ (high affinity Na+ uptake is not inhibited by this cation); Ustilago maydis [Benito 2004]
- Li+; Enterococcus hirae, Saccharomyces pastorianus, Saccharomyces cerevisiae, Saccharomyces uvarum, Saccharomyces chevalieri, Saccharomyces norbensis, Bacillus subtilis, Ilyobacter tartaricus [Kakinuma 1999, Kakinuma 1994, Wieland 1995, Cheng 1997, Neumann 1998]
- Mg2+; Enterococcus hirae, Tetraselmis viridis, Aphanothece halophytica [Kakinuma 1999, Popova 1998, Wiangnon 2007]
- Mg2+ (dependent on); Cavia porcellus [Rocafull 2011]
- Mg2+ (maximal ATPase activity is observed at 5 mM Mg2+); Aphanothece halophytica [Soontharapirakkul 2010]
- Mg2+ (required); Sus scrofa, Rattus norvegicus [Assaife-Lopes 2009, Lara 2010, De Souza 2010, Queiroz-Madeira 2010, Vives 2010]
- Na+; Propionigenium modestum, Enterococcus hirae, Acetobacterium woodii, Methanosarcina mazei Gö1, Saccharomyces pastorianus, Saccharomyces cerevisiae, Saccharomyces uvarum, Saccharomyces chevalieri, Saccharomyces norbensis, Caloramator fervidus, Bacillus subtilis, Ilyobacter tartaricus [Kluge 1992, Kakinuma 1999, Kakinuma 1994, Reidlinger 1994, Dmitriev 1993, Kholodenko 1993, Becher 1994, Wieland 1995, Höner zu Bentrup 1997, Cheng 1997, Neumann 1998]
- Na+ (required for 100% phosphorylation); Saccharomyces cerevisiae [Benito 1997]
- Na+ (stimulates activity); Cavia porcellus [Rocafull 2011]
- Na+ (the enzyme is stimulated about 9fold at pH 7.6 and about 11fold at both pH 9.0 and 11.0 with 10 mM NaCl); Aphanothece halophytica [Soontharapirakkul 2010]
- NH4+ (0.1 mM does not produce any noticeable effect in K+ uptake); Ustilago maydis [Benito 2004]

Activators (+):
- a saponin mixture isolated from the roots of Ampelozizyphus amazonicus (50 mg/kg) significantly increases the activity of renal Na+-ATPase; Rattus norvegicus [Diniz 2012]
- a system leading to activation of the enzyme in spontaneously hypertensive rats is inhibited by AT2-mediated Ang II; Rattus norvegicus [Queiroz-Madeira 2010]
- phopshatidic acid stimulates the enzyme via activation of phospholipase A2, PLA2, which is inhibited by specific PLA2 inhibitors, overview; Sus scrofa [De Souza 2010]
- the addition of 0.001 mM guanosine 5-O-(2-thiodiphosphate) does not change the enzyme activity; Sus scrofa [Libano-Soares 2011]
- angiotensin II (angiotensin II has an activating and regulatory role for Na+-ATPase activity in healthy rats, and angiotensin II links the enzyme activity to hypertension in spontaneously hypertensive rats, where it has an inhibitory effect on Na+-ATPase activity. Ang II interacts with different receptors in spontaneously hypertensive rats and WKY wild-type rats); Rattus norvegicus [Queiroz-Madeira 2010]
- angiotensin II (physiological activation at femtomolar concentration. The activation by angiotensin II is completely abolished in the adult progeny of rats that are undernourished during lactation); Rattus norvegicus [Luzardo 2011]
- angiotensin II (stimulates the proximal tubule Na+-ATPase through the AT1 receptor/phosphoinositide phospholipase Cbeta/protein kinase C pathway, molecular mechanisms, overview. Ang II induces fast and correlated activation of Na+-ATPase and PKC activities with the maximal effect of 115% activation observed at 1 min and sustained for 30 min. Involvement of phospholipase A2, PLA2, on the modulation of Na+-ATPase activity by Ang II, and modulation of the effect of Ang II on Na+-ATPase activity by PLA2 inhibitors, e.g. quinacrine, PACOCF3 and a specific inhibitor, BEL, overview); Sus scrofa [De Souza 2010]
- angiotensin II (stimulates the renal Na+-ATPase, reversed by Ang-(1-7) via MAS and the A779-sensitive MAS receptor in a Gs/PKA pathway, molecular mechanism, overview); Sus scrofa [Lara 2010]
- ATP (ATPase activity increases as ATP increased and the activity is saturated at about 6 mM ATP); Aphanothece halophytica [Soontharapirakkul 2010]
- Ca2+ (67% activity after addition of EGTA); Trypanosoma cruzi [Saraiva 2009]
- carbonyl cyanide m-chlorophenyl hydrazine; Aphanothece halophytica [Soontharapirakkul 2010]
- carbonyl cyanide p-chlorophenylhydrazone; Bacillus subtilis [Cheng 1997]
- carbonyl cyanide p-trifluoromethoxyphenylhydrazone; Propionigenium modestum [Dmitriev 1993]
- ethanol; Bacillus subtilis [Cheng 1997]
- gramicidin D; Aphanothece halophytica [Wiangnon 2007]
- K+; Trypanosoma cruzi [Iizumi 2006]
- lysophosphatidic acid (stimulates the enzyme to 120% at 0.01 nM. Protein kinase C mediates the modulation of Na+-ATPase activity by lysophosphatidic acid); Sus scrofa [De Souza 2010]
- monensin; Aphanothece halophytica [Wiangnon 2007]
- Na+; Trypanosoma cruzi, Leishmania amazonensis [Iizumi 2006, de Almeida-Amaral 2008, Saraiva 2009]
- nitrate; Aphanothece halophytica [Soontharapirakkul 2010]
- SO32-; Acetobacterium woodii, Caloramator fervidus [Reidlinger 1994, Höner zu Bentrup 1997]

Inhibitors (-):
- adenine induces inhibition of Na+-ATPase activity; Sus scrofa [Assaife-Lopes 2009]
- guanylyl cyclase inhibitor LY83583 alone does not change the enzyme activity; Sus scrofa [Vives 2010]
- high affinity Na+ uptake is not inhibited by Ba2+; Millerozyma farinosa [Benito 2004]
- not inhibited by 0.2 mM amiloride, 0.01 mM orthovanadate, 0.5 mM NEM, 50 mM KNO3, 20 mM KSCN, 1 mM CCP, and 1 mM ouabain; Aphanothece halophytica [Soontharapirakkul 2010]
- not inhibited by 1 mM ouabain; Cavia porcellus [Rocafull 2011]
- not inhibited by MMV007839 and MMV000972; Plasmodium falciparum [Rosling 2018]
- not inhibited by ouabain; Rattus norvegicus [Luzardo 2011]
- not inhibited by vitamin E; Rattus norvegicus [Omotayo 2014]
- ouabain-insensitive Na+-ATPase. A system leading to activation of the enzyme in spontaneously hypertensive rats is inhibited by AT2-mediated Ang II; Rattus norvegicus [Queiroz-Madeira 2010]
- (3beta,22alpha,25R)-26-(beta-D-glucopyranosyloxy)-2-methoxyfurost-5-en-3-yl O-D-apio-beta-D-furanosyl-(1-2)-O-[6-deoxy-alpha-L-mannopyranosyl-(1-4)]-beta-D-glucopyranoside; Sus scrofa [de Souza 2008]
- (3beta,22alpha,25R)-spirostan-3-yl O-D-apio-beta-D-furanosyl-(1-2)-O-[6-deoxy-alpha-L-mannopyranosyl-(1-4)]-beta-D-glucopyranoside; Sus scrofa [de Souza 2008]
- 5-(N,N'-hexamethylene)-amiloride; Acetobacterium woodii [Reidlinger 1994]
- 5-(N-ethyl-N-isopropyl)-amiloride; Acetobacterium woodii [Reidlinger 1994]
- 7-Chloro-4-nitrobenzo-2-oxa-1,3-diazole; Enterococcus hirae [Kakinuma 1994]
- [(dihydroindenyl)oxy]acetic acid (DIOA); Canis lupus familiaris, Sus scrofa [Fujii 2007]
- adenosine (inhibits independently of the A3 receptor); Sus scrofa [Assaife-Lopes 2009]
- angiotensin II (angiotensin II has an activating and regulatory role for Na+-ATPase activity in healthy rats, and angiotensin II links the enzyme activity to hypertension in spontaneously hypertensive rats, where it has an inhibitory effect on Na+-ATPase activity. The Ang II inhibitory effect is completely reversed by a specific antagonist of AT2 receptor, PD123319. Ang II interacts with different receptors in spontaneously hypertensive rats and WKY wild-type rats); Rattus norvegicus [Queiroz-Madeira 2010]
- atrial natriuretic peptide (selectively inhibits the enzyme in basolateral membranes of kidney proximal tubules by activation of guanylyl cyclase activity, which is inhibited by LY83583); Sus scrofa [Vives 2010]
- benzamil; Methanosarcina mazei Gö1 [Becher 1994]
- bufalin; Homo sapiens [Lan 2018]
- Carbonyl cyanide m-chlorophenylhydrazone (0.1 mM, complete inhibition); Ustilago maydis [Benito 2004]
- Carbonyl cyanide m-chlorophenylhydrazone (0.1 mM, only partial inhibition); Millerozyma farinosa [Benito 2004]
- ceramide (mediates enzyme inhibition to about 60% by activating protein kinase A and protein kinase Czeta, that regulate ion transporter activities. Inhibition of the kinase reverses the inhibitory effect of ceramide on Na+-ATPase); Sus scrofa [Cabral 2010]
- cipargamin (previously known as KAE609 and NITD609, complete inhibition at 500 nM); Plasmodium falciparum [Rosling 2018]
- concanamycin A; Enterococcus hirae [Murata 1997]
- destruxin B; Enterococcus hirae [Murata 1997, Kakinuma 1999]
- Dicyclohexylcarbodiimide; Enterococcus hirae, Propionigenium modestum, Acetobacterium woodii, Methanosarcina mazei Gö1, Caloramator fervidus, Ilyobacter tartaricus [Murata 1997, Kluge 1992, Kakinuma 1999, Kakinuma 1994, Reidlinger 1994, Dmitriev 1993, Becher 1994, Höner zu Bentrup 1997, Neumann 1998]
- diethylstilbestrol; Caloramator fervidus [Höner zu Bentrup 1997]
- digoxin; Homo sapiens [Lan 2018]
- EDTA; Enterococcus hirae [Kakinuma 1999]
- Fe2+ (dithiothreitol exerts considerable protective effect on the activity of the Fe2+-inhibited enzyme); Rattus norvegicus [Omotayo 2014]
- Furosemide; Leishmania amazonensis, Sus scrofa, Cavia porcellus, Rattus norvegicus [de Almeida-Amaral 2008, Gomes 2008, de Souza 2008, Libano-Soares 2011, Rocafull 2011, Diniz 2012, Luzardo 2011]
- Furosemide (a Na+-ATPase specific inhibitor); Sus scrofa [Assaife-Lopes 2009]
- Furosemide (completely inhibited by 2 mM); Trypanosoma cruzi [Saraiva 2009]
- hellebrin; Homo sapiens [Lan 2018]
- Inosine (inhibits independently of the A3 receptor); Sus scrofa [Assaife-Lopes 2009]
- istaroxime; Homo sapiens [Lan 2018]
- K+ (in micromolar concentrations); Millerozyma farinosa, Ustilago maydis [Benito 2004]
- losartan (prevents the increase in Na+-ATPase activity observed in 14-weekold spontaneously hypertensive rats); Rattus norvegicus [Queiroz-Madeira 2010]
- malondialdehyde; Rattus norvegicus [Omotayo 2014]
- miltefosine (1-O-hexadecylphosphocholine); Trypanosoma cruzi [Saraiva 2009]
- MMV000642; Plasmodium falciparum [Rosling 2018]
- MMV000648; Plasmodium falciparum [Rosling 2018]
- MMV000653; Plasmodium falciparum [Rosling 2018]
- MMV000662; Plasmodium falciparum [Rosling 2018]
- MMV000917; Plasmodium falciparum [Rosling 2018]
- MMV006427; Plasmodium falciparum [Rosling 2018]
- MMV006429; Plasmodium falciparum [Rosling 2018]
- MMV006656; Plasmodium falciparum [Rosling 2018]
- MMV006764; Plasmodium falciparum [Rosling 2018]
- MMV007275; Plasmodium falciparum [Rosling 2018]
- MMV007617; Plasmodium falciparum [Rosling 2018]
- MMV008455; Plasmodium falciparum [Rosling 2018]
- MMV011567; Plasmodium falciparum [Rosling 2018]
- MMV020660; Plasmodium falciparum [Rosling 2018]
- MMV396715; Plasmodium falciparum [Rosling 2018]
- MMV396719; Plasmodium falciparum [Rosling 2018]
- MMV396749; Plasmodium falciparum [Rosling 2018]
- MMV665796; Plasmodium falciparum [Rosling 2018]
- MMV665800; Plasmodium falciparum [Rosling 2018]
- MMV665803; Plasmodium falciparum [Rosling 2018]
- MMV665805; Plasmodium falciparum [Rosling 2018]
- MMV665826; Plasmodium falciparum [Rosling 2018]
- MMV665878; Plasmodium falciparum [Rosling 2018]
- MMV665890; Plasmodium falciparum [Rosling 2018]
- MMV665918; Plasmodium falciparum [Rosling 2018]
- MMV665949; Plasmodium falciparum [Rosling 2018]
- MMV666025; Plasmodium falciparum [Rosling 2018]
- MMV666124; Plasmodium falciparum [Rosling 2018]
- monensin; Propionigenium modestum [Dmitriev 1993]
- N,N'-dicyclohexylcarbodiimide (DCCD); Aphanothece halophytica [Wiangnon 2007]
- N,N-dicyclohexylcarbodiimide (78% residual activity at 1 mM in the presence of 10 mM NaCl. Inhibition in the absence of NaCl occurs after 20 min yielding 80 and 70% inhibition at pH 7.6 and pH 9.0, respectively); Aphanothece halophytica [Soontharapirakkul 2010]
- N-10-benzyl-amiloride; Acetobacterium woodii [Reidlinger 1994]
- N-ethylmaleimide; Enterococcus hirae, Methanosarcina mazei Gö1 [Murata 1997, Kakinuma 1999, Kakinuma 1994, Becher 1994]
- nitrate; Enterococcus hirae, Acetobacterium woodii, Methanosarcina mazei Gö1, Caloramator fervidus [Murata 1997, Kakinuma 1994, Reidlinger 1994, Becher 1994, Höner zu Bentrup 1997]
- oleandrin; Homo sapiens [Lan 2018]
- orthovanadate; Trypanosoma cruzi, Aphanothece halophytica [Iizumi 2006, Wiangnon 2007]
- Ouabain; Canis lupus familiaris, Sus scrofa [Fujii 2007, Lara 2010]
- Ouabain (binding of inhibitor to enzyme results in activation of the proliferation and survival pathways involving PI3K, Akt activation, stimulation of eNOS, and production of NO in human umbilical cord endothelial cells); Homo sapiens [Eva 2006]
- Ouabain (shows moderate selectivity (approximately 2.5fold) for alpha1 over alpha2 subunits of the enzyme); Homo sapiens [Lan 2018]
- perillyl alcohol; Homo sapiens [Lan 2018]
- prostaglandin E2 (dose-dependent inhibition with maximal effect at 1 nM. The addition of 0.001 mM prostaglandin E2 decreases Na+-ATPase activity by 41%. The inhibitory effect of prostaglandin E2 on proximal tubule Na+-ATPase activity involves G protein and the activation of protein kinase A. The protein A-mediated inhibitory effect of prostaglandin E2 on Na+-ATPase activity requires previous activation of protein kinase C); Sus scrofa [Libano-Soares 2011]
- Sodium azide; Enterococcus hirae, Acetobacterium woodii, Propionigenium modestum, Methanosarcina mazei Gö1, Caloramator fervidus [Kakinuma 1994, Reidlinger 1994, Dmitriev 1993, Becher 1994, Höner zu Bentrup 1997]
- Sodium azide (64% residual activity at 5 mM); Aphanothece halophytica [Soontharapirakkul 2010]
- sodium orthovanadate; Leishmania amazonensis [de Almeida-Amaral 2008]
- sulfate; Caloramator fervidus [Höner zu Bentrup 1997]
- Tributyltin chloride; Propionigenium modestum, Methanosarcina mazei Gö1 [Dmitriev 1993, Becher 1994]
- UNBS1450 (specific inhibitor); Homo sapiens [Lan 2018]
- urodilatin (selectively inhibits the enzyme transiently in basolateral membranes of kidney proximal tubules by activation of guanylyl cyclase activity, which is inhibited by LY83583); Sus scrofa [Vives 2010]
- valinomycin; Enterococcus hirae [Kakinuma 1999]
- vanadate; Acetobacterium woodii, Cavia porcellus [Reidlinger 1994, Rocafull 2011]
- vanadate (50% inhibition at 0.003 mM); Exiguobacterium aurantiacum [Suzuki 2005]
- Venturicidin; Propionigenium modestum, Methanosarcina mazei Gö1 [Dmitriev 1993, Becher 1994]

References:
[Murata 1997] Murata, T.; Takase, K.; Yamato, I.; Igarashi, K.; Kakinuma, Y. Purification and reconstitution of Na+-translocating vacuolar ATPase from Enterococcus hirae (1997), J. Biol. Chem., 272, 24885-24890.
[Kluge 1992] Kluge, C.; Dimroth, P. Studies on Na+ and H+ translocation through the F0 part of the Na+-translocating F1F0 ATPase from Propionibacterium modestum: discovery of a membrane potential dependent step (1992), Biochemistry, 31, 12665-12672.
[Kakinuma 1999] Kakinuma, Y.; Yamato, I.; Murata, T. Structure and function of vacuolar Na+-translocating ATPase in Enterococcus hirae (1999), J. Bioenerg. Biomembr., 31, 7-14.
[Kakinuma 1994] Kakinuma, Y.; Igarashi, K. Purification and characterization of the catalytic moiety of vacuolar-type Na+-ATPase from Enterococcus hirae (1994), J. Biochem., 116, 1302-1308.
[Reidlinger 1994] Reidlinger, J.; Muller, V. Purification of ATP synthase from Acetobacterium woodii and identification as a Na+-translocating F1F0-type enzyme (1994), Eur. J. Biochem., 223, 275-283.
[Dmitriev 1993] Dmitriev, O.; Deckers-Hebestreit, G.; Altendorf, K. ATP synthesis energized by deltapNa und deltaphi in proteoliposomes containing the F0F1-ATPase from Propionigenium modestum (1993), J. Biol. Chem., 268, 14776-14780.
[Kholodenko 1993] Kholodenko, B.N. Kinetic models of coupling between H+ and Na+-translocation and ATP synthesis/hydrolysis by F0F1-ATPases: Can a cell utilize both delta mu H+ and delta mu Na+ for ATP synthesis under in vivo conditions using the same enzyme? (1993), J. Bioenerg. Biomembr., 25, 285-295.
[Becher 1994] Becher, B.; Muller, V. delta mu Na+ drives the synthesis of ATP via an delta mu Na+-translocating F1F0-ATP synthase in membrane vesicles of the archaeon Methanosarcina mazei Gö1 (1994), J. Bacteriol., 176, 2543-2550.
[Wieland 1995] Wieland, J.; Nitsche, A.M.; Strayle, J.; Steiner, H.; Rudolph, H.K. The PMR2 gene cluster encodes functionally distinct isoforms of a putative Na+ pump in the yeast plasma membrane (1995), EMBO J., 14, 3870-3882.
[Smigan 1995] Smigan, P.; Majernik, A.; Polak, P.; Hapala, I.; Greksak, M. The presence of H+ and Na+-translocating ATPases in Methanobacterium thermoautotrophicum and their possible function under alkaline conditions (1995), FEBS Lett., 371, 119-122.
[Höner zu Bentrup 1997] Höner zu Bentrup, K.; Ubbink-Kok, T.; Lolkema, J.S.; Konings, W.N. An Na+-pumping V1V0-ATPase complex in the thermophilic bacterium Clostridium fervidus (1997), J. Bacteriol., 179, 1274-1279.
[Cheng 1997] Cheng, J.; Guffanti, A.A.; Krulwich, T.A. A two-gene ABC-type transport system that extrudes Na+ in Bacillus subtilis is induced by ethanol or protonophore (1997), Mol. Microbiol., 23, 1107-1120.
[Catty 1997] Catty, P.; de Kerchove d'Exaerde, A.; Goffeau, A. The complete inventory of the yeast Saccharomyces cerevisiae P-type transport ATPases (1997), FEBS Lett., 409, 325-332.
[Popova 1998] Popova, L.; Balnokin, Y.; Dietz, K.J.; Gimmler, H. Na+-ATPase from the plasma membrane of the marine alga Tetraselmis (Platymonas) viridis forms a phosphorylated intermediate (1998), FEBS Lett., 426, 161-164.
[Neumann 1998] Neumann, S.; Matthey, U.; Kaim, G.; Dimroth, P. Purification and properties of the F1F0 ATPase of Ilyobacter tartaricus, a sodium ion pump (1998), J. Bacteriol., 180, 3312-3316.
[Stiles 2003] Stiles, J.K.; Kucerova, Z.; Sarfo, B.; Meade, C.A.; Thompson, W.; Shah, P.; Xue, L.; Meade, J.C. Identification of surface-membrane P-type ATPases resembling fungal K+- and Na+-ATPases, in Trypanosoma brucei, Trypanosoma cruzi and Leishmania donovani (2003), Ann. Trop. Med. Parasitol., 97, 351-366.
[Benito 2004] Benito, B.; Garciadeblas, B.; Schreier, P.; Rodriguez-Navarro, A. Novel P-type ATPases mediate high-affinity potassium or sodium uptake in fungi (2004), Eukaryot. Cell, 3, 359-368.
[Becker 2004] Becker, S.; Schneider, H.; Schneider-Bovis, G. The highly conserved extracellular peptide, DSYG(893-896), is a critical structure for sodium pump function (2004), Eur. J. Biochem., 271, 3821-3831.
[Stein 2002] Stein, W.D. Cell volume homeostasis: ionic and nonionic mechanisms. The sodium pump in the emergence of animal cells (2002), Int. Rev. Cytol., 215, 231-258.
[Benito 2003] Benito, B.; Rodriguez-Navarro, A. Molecular cloning and characterization of a sodium-pump ATPase of the moss Physcomitrella patens (2003), Plant J., 36, 382-389.
[Suzuki 2005] Suzuki, Y.; Ueno, S.; Ohnuma, R.; Koyama, N. Cloning, sequencing and functional expression in Escherichia coli of the gene for a P-type Na(+)-ATPase of a facultatively anaerobic alkaliphile, Exiguobacterium aurantiacum (2005), Biochim. Biophys. Acta, 1727, 162-168.
[Eva 2006] Eva, A.; Kirch, U.; Scheiner-Bobis, G. Signaling pathways involving the sodium pump stimulate NO production in endothelial cells (2006), Biochim. Biophys. Acta, 1758, 1809-1814.
[Nakayama 2004] Nakayama, H.; Yoshida, K.; Shinmyo, A. Yeast plasma membrane Ena1p ATPase alters alkali-cation homeostasis and confers increased salt tolerance in tobacco cultured cells (2004), Biotechnol. Bioeng., 85, 776-789.
[Iizumi 2006] Iizumi, K.; Mikami, Y.; Hashimoto, M.; Nara, T.; Hara, Y.; Aoki, T. Molecular cloning and characterization of ouabain-insensitive Na+-ATPase in the parasitic protist, Trypanosoma cruzi (2006), Biochim. Biophys. Acta, 1758, 738-746.
[Fujii 2007] Fujii, T.; Ohira, Y.; Itomi, Y.; Takahashi, Y.; Asano, S.; Morii, M.; Takeguchi, N.; Sakai, H. Inhibition of P-type ATPases by [(dihydroindenyl)oxy]acetic acid (DIOA), a K+ -Cl- cotransporter inhibitor (2007), Eur. J. Pharmacol., 560, 123-126.
[de Almeida-Amaral 2008] de Almeida-Amaral, E.E.; Caruso-Neves, C.; Pires, V.M.; Meyer-Fernandes, J.R. Leishmania amazonensis: characterization of an ouabain-insensitive Na+-ATPase activity (2008), Exp. Parasitol., 118, 165-171.
[Wiangnon 2007] Wiangnon, K.; Raksajit, W.; Incharoensakdi, A. Presence of a Na+-stimulated P-type ATPase in the plasma membrane of the alkaliphilic halotolerant cyanobacterium Aphanothece halophytica (2007), FEMS Microbiol. Lett., 270, 139-145.
[Saraiva 2009] Saraiva, V.B.; Wengert, M.; Gomes-Quintana, E.; Heise, N.; Caruso-Neves, C. Na(+)-ATPase and protein kinase C are targets to 1-O-hexadecylphosphocoline (miltefosine) in Trypanosoma cruzi (2009), Arch. Biochem. Biophys., 481, 65-71.
[Logg 2008] Logg, K.; Warringer, J.; Hashemi, S.H.; Kaell, M.; Blomberg, A. The sodium pump Ena1p provides mechanistic insight into the salt sensitivity of vacuolar protein sorting mutants (2008), Biochim. Biophys. Acta, 1783, 974-984.
[Gomes 2008] Gomes, C.P.; Leao-Ferreira, L.R.; Pinheiro, A.A.; Gomes-Quintana, E.; Wengert, M.; Lopes, A.G.; Caruso-Neves, C. Crosstalk between the signaling pathways triggered by angiotensin II and adenosine in the renal proximal tubules: implications for modulation of Na(+)-ATPase activity (2008), Peptides, 29, 2033-2038.
[de Souza 2008] de Souza, A.M.; Lara, L.d.a..S.; Previato, J.O.; Lopes, A.G.; Caruso-Neves, C.; da Silva, B.P.; Parente, J.P. Modulation of sodium pumps by steroidal saponins (2008), Z. Naturforsch. C, 59, 432-436.
[Assaife-Lopes 2009] Assaife-Lopes, N.; Wengert, M.; de Sa Pinheiro, A.A.; Leao-Ferreira, L.R.; Caruso-Neves, C. Inhibition of renal Na+-ATPase activity by inosine is mediated by A1 receptor-induced inhibition of the cAMP signaling pathway (2009), Arch. Biochem. Biophys., 489, 76-81.
[Lara 2010] Lara, L.S.; Vives, D.; Correa, J.S.; Cardozo, F.P.; Marques-Fernades, M.F.; Lopes, A.G.; Caruso-Neves, C. PKA-mediated effect of MAS receptor in counteracting angiotensin II-stimulated renal Na+-ATPase (2010), Arch. Biochem. Biophys., 496, 117-122.
[Cabral 2010] Cabral, L.M.; Wengert, M.; Almeida, F.G.; Caruso-Neves, C.; Vieyra, A.; Einicker-Lamas, M. Ceramide-activated protein kinases A and C zeta inhibit kidney proximal tubule cell Na+-ATPase (2010), Arch. Biochem. Biophys., 498, 57-61.
[De Souza 2010] De Souza, A.M.; de Carvalho, T.L.; Lara, L.d.a..S.; Gomes-Quintana, E.; Lopes, A.G.; Caruso-Neves, C. The stimulatory effect of angiotensin II on Na+-ATPase activity involves sequential activation of phospholipases and sustained PKC activity (2010), Biochim. Biophys. Acta, 1798, 354-359.
[Queiroz-Madeira 2010] Queiroz-Madeira, E.P.; Lara, L.S.; Wengert, M.; Landgraf, S.S.; Libano-Soares, J.D.; Zapata-Sudo, G.; Sudo, R.T.; Takiya, C.M.; Gomes-Quintana, E.; Lopes, A.G.; Caruso-Neves, C. Na+-ATPase in spontaneous hypertensive rats: possible AT1 receptor target in the development of hypertension (2010), Biochim. Biophys. Acta, 1798, 360-366.
[Vives 2010] Vives, D.; Farage, S.; Motta, R.; Lopes, A.G.; Caruso-Neves, C. Atrial natriuretic peptides and urodilatin modulate proximal tubule Na+-ATPase activity through activation of the NPR-A/cGMP/PKG pathway (2010), Peptides, 31, 903-908.
[Libano-Soares 2011] Libano-Soares, J.D.; Landgraf, S.S.; Gomes-Quintana, E.; Lopes, A.G.; Caruso-Neves, C. Prostaglandin E2 modulates proximal tubule Na+-ATPase activity: cooperative effect between protein kinase A and protein kinase C (2011), Arch. Biochem. Biophys., 507, 281-286.
[Rocafull 2011] Rocafull, M.A.; Romero, F.J.; Thomas, L.E.; del Castillo, J.R. Isolation and cloning of the K+-independent, ouabain-insensitive Na+-ATPase (2011), Biochim. Biophys. Acta, 1808, 1684-1700.
[Soontharapirakkul 2010] Soontharapirakkul, K.; Incharoensakdi, A. Na+-stimulated ATPase of alkaliphilic halotolerant cyanobacterium Aphanothece halophytica translocates Na+ into proteoliposomes via Na+ uniport mechanism (2010), BMC Biochem., 11, 30.
[Diniz 2012] Diniz, L.R.; Portella, V.G.; Cardoso, F.M.; Sousa, A.M.; Caruso-Neves, C.; Cassali, G.D.; Reis, A.M.; Brandao, M.G.; Vieira, M.A. The effect of saponins from Ampelozizyphus amazonicus Ducke on the renal Na+ pumps activities and urinary excretion of natriuretic peptides (2012), BMC Complement. Altern. Med., 12, 40.
[Krauke 2011] Krauke, Y.; Sychrova, H. Cnh1 Na+ /H+ antiporter and Ena1 Na+-ATPase play different roles in cation homeostasis and cell physiology of Candida glabrata (2011), FEMS Yeast Res., 11, 29-41.
[Kawano-Kawada 2011] Kawano-Kawada, M.; Takahashi, H.; Igarashi, K.; Murata, T.; Yamato, I.; Homma, M.; Kakinuma, Y. Significance of the glutamate-139 residue of the V-type Na+-ATPase NtpK subunit in catalytic turnover linked with salt tolerance of Enterococcus hirae (2011), J. Bacteriol., 193, 3657-3661.
[Uji 2012] Uji, T.; Hirata, R.; Mikami, K.; Mizuta, H.; Saga, N. Molecular characterization and expression analysis of sodium pump genes in the marine red alga Porphyra yezoensis (2012), Mol. Biol. Rep., 39, 7973-7980.
[Luzardo 2011] Luzardo, R.; Silva, P.A.; Einicker-Lamas, M.; Ortiz-Costa, S.; do Carmo, M.d.a..G.; Vieira-Filho, L.D.; Paixao, A.D.; Lara, L.S.; Vieyra, A. Metabolic programming during lactation stimulates renal Na+ transport in the adult offspring due to an early impact on local angiotensin II pathways (2011), PLoS ONE, 6, e21232.
[Benito 1997] Benito, B.; Quintero, F.; Rodriguez-Navarro, A. Overexpression of the sodium ATPase of Saccharomyces cerevisiae Conditions for phosphorylation from ATP and Pi (1997), Biochim. Biophys. Acta, 1328, 214-226 .
[Hu 2018] Hu, Y.; Wang, Z.; Ge, N.; Huang, T.; Zhang, M.; Wang, H. Sodium pump alpha-2 subunit (ATP1A2) alleviates cardiomyocyte anoxia-reoxygenation injury via inhibition of endoplasmic reticulum stress-related apoptosis (2018), Can. J. Physiol. Pharmacol., 96, 515-520 .
[Lan 2018] Lan, Y.L.; Yu, Z.L.; Lou, J.C.; Ma, X.C.; Zhang, B. Update on the effects of the sodium pump alpha1 subunit on human glioblastoma from the laboratory to the clinic (2018), Expert Opin. Investig. Drugs, 27, 753-763 .
[Marques 2015] Marques, M.C.; Zamarbide-Fores, S.; Pedelini, L.; Llopis-Torregrosa, V.; Yenush, L. A functional Rim101 complex is required for proper accumulation of the Ena1 Na+-ATPase protein in response to salt stress in Saccharomyces cerevisiae (2015), FEMS Yeast Res., 15, fov017 .
[Rosling 2018] Rosling, J.E.O.; Ridgway, M.C.; Summers, R.L.; Kirk, K.; Lehane, A.M. Biochemical characterization and chemical inhibition of PfATP4-associated Na+-ATPase activity in Plasmodium falciparum membranes (2018), J. Biol. Chem., 293, 13327-13337 .
[Omotayo 2014] Omotayo, T.I; Akinyemi, G.S.; Omololu, P.A.; Ajayi, B.O.; Akindahunsi, A.A.; Rocha, J.B.; Kade, I.J. Possible involvement of membrane lipids peroxidation and oxidation of catalytically essential thiols of the cerebral transmembrane sodium pump as component mechanisms of iron-mediated oxidative stress-linked dysfunction of the pump's activity (2014), Redox Biol., 4, 234-241 .